Reduced, PTGS1 function leads to Decreased, bicarbonate
Key event relationship 1539, AOP-Wiki
Upstream event: Reduced, PTGS1 function
Downstream event: Decreased, bicarbonate

Part of:
- NSAID induced PTGS1 inactivation to gastric ulcer (AOP 227)